Curated chemical-gene interactions, Comparative Toxicogenomics Database
Organism: Rattus norvegicus

Effects on cell and tissue processes:
- the compound results in decreased intracellular cAMP-activated cation channel activity, in Substantia Nigra, Pars Compacta, Dopaminergic Neurons (PMID 25193392)

Compound: ICI D2788 (MeSH C082246)
